L-glutamine-phosphate cytidylyltransferase
Rhea reaction RHEA:57308

Enzyme classification: EC 2.7.7.103, L-glutamine-phosphate cytidylyltransferase
Equation: N(5)-phospho-L-glutamine + CTP + H(+) = N(5)-(cytidine 5'-diphosphoramidyl)-L-glutamine + diphosphate
Left side:
- N(5)-phospho-L-glutamine [N5-phospho-L-glutamine(2−)]: CHEBI:139073; formula C5H9N2O6P, charge -2; SMILES [NH3+][C@@H](CCC(=O)NP(=O)([O-])[O-])C(=O)[O-]
- CTP [CTP(4−)]: CHEBI:37563; formula C9H12N3O14P3, charge -4; SMILES Nc1ccn([C@@H]2O[C@H](COP(=O)([O-])OP(=O)([O-])OP(=O)([O-])[O-])[C@@H](O)[C@H]2O)c(=O)n1
- H(+) [hydron]: CHEBI:15378; formula H, charge 1; SMILES [H+]
Right side:
- N(5)-(cytidine 5'-diphosphoramidyl)-L-glutamine [N5-(cytidine 5'-diphosphoramidyl)-L-glutamine(2−)]: CHEBI:141583; formula C14H21N5O13P2, charge -2; SMILES Nc1ccn([C@@H]2O[C@H](COP(=O)([O-])OP(=O)([O-])NC(=O)CC[C@H]([NH3+])C(=O)[O-])[C@@H](O)[C@H]2O)c(=O)n1
- diphosphate [diphosphate(3−)]: CHEBI:33019; formula HO7P2, charge -3; SMILES O=P([O-])([O-])OP(=O)([O-])O
Reaction SMILES (left to right): [NH3+][C@@H](CCC(=O)NP(=O)([O-])[O-])C(=O)[O-].NC1=NC(=O)N([C@@H]2O[C@H](COP(=O)([O-])OP(=O)([O-])OP(=O)([O-])[O-])[C@@H](O)[C@H]2O)C=C1.[H+]>>NC1=NC(=O)N([C@@H]2O[C@H](COP(=O)([O-])OP(=O)([O-])NC(=O)CC[C@H]([NH3+])C(=O)[O-])[C@@H](O)[C@H]2O)C=C1.O=P([O-])([O-])OP(=O)([O-])O
Status: approved, chemically balanced.

Enzymes curated in Swiss-Prot (1 proteins, 1 organisms):
- Campylobacter jejuni subsp. jejuni serotype O:2 (strain ATCC 700819 / NCTC 11168): Cj1416c, CTP:phosphoglutamine cytidylyltransferase (Q0P8J8; experimental; PMID:29023101, PMID:30929435)

Literature: PMID:29023101
